Biosynthetic pathway from umbelliferone starting with L-phenylalanine
Identification of candidate genes related to calanolide biosynthesis by transcriptome sequencing of Calophyllum brasiliense (Calophyllaceae). Hilda-Beatriz Gómez-Robledo, et al. BMC Plant Biol. 2016;16:177. PMC4986372, F3

Biosynthetic pathway from umbelliferone starting with L-phenylalanine. The figure is an image taken and modified from the MetaCyc (http://metacyc.org/) search for umbelliferone biosynthesis

Automatic matches of the figure's words to Homo sapiens gene names (unchecked): SEMA6A, DECR1, ATP8A2, APRT, MFAP1
